mir100-1 (ZFIN:ZDB-MIRNAG-081203-8)
GO-CAM causal activity model. Organism: Danio rerio.

Annotated activities:
- mir100-1 acts causally upstream of or within response to vitamin D [direct assay: PMID 24650217]